MNXR119176: protein-N(pi)-phosphohistidine--D-fructose phosphotransferase

Reaction: an [HPr protein]-Npi-phospho-L-histidine [side 1] + 2 H(+) [side 1] + D-fructopyranose [side 2] = an [HPr]-L-histidine [side 1] + D-fructopyranose 1-phosphate [side 1]
Mass and charge balanced. Transport between compartments.
Compounds:
- an [HPr protein]-Npi-phospho-L-histidine (MNXM162243; metacycM:Hpr-pi-phospho-L-histidines), C6H6N3O4P*2, charge -2, SMILES [*]N[C@@H](CC1=CN=CN1P(=O)([O-])[O-])C([*])=O
- H(+) (MNXM1; mnx:PROTON), H, charge 1, SMILES [H+]
- D-fructopyranose (MNXM729611; chebi:37714), C6H12O6, charge 0, SMILES OCC1(O)OC[C@@H](O)[C@@H](O)[C@@H]1O
- an [HPr]-L-histidine (MNXM162244; metacycM:Hpr-Histidine), C6H7N3O*2, charge 0, SMILES [*]N[C@@H](CC1=CNC=N1)C([*])=O
- D-fructopyranose 1-phosphate (MNXM48438; chebi:37516), C6H13O9P, charge 0, SMILES O=P(O)(O)OCC1(O)OC[C@@H](O)[C@@H](O)[C@@H]1O
EC numbers: 2.7.1.202 (protein-N(pi)-phosphohistidine--D-fructose phosphotransferase)

The same reaction in each source database:
- MetaCyc RXN-15155: an [HPr protein]-Npi-phospho-L-histidine [inside] + D-fructopyranose [outside] => D-fructopyranose 1-phosphate [inside] + an [HPr]-L-histidine [inside]
